Transcriptome-Wide Gene Expression Plasticity in Stipa grandis in Response to Grazing Intensity Differences
Transcriptome-Wide Gene Expression Plasticity in Stipa grandis in Response to Grazing Intensity Differences. Zhenhua Dang, et al. Int J Mol Sci. 2021 Nov;22(21):11882. PMC8611654, F3

Expression patterns of differentially expressed genes (DEGs) in the photorespiratory pathway. The line and symbol chart next to each enzyme represents the expression profiles of DEGs shown in . The lines with different colors represent the assembled transcripts for an enzyme in the photorespiratory pathway. According to the gene expression levels under CK conditions, these transcripts were listed next to each chart in descending order. The grazing gradient is shown on the x-axis and the gene expression level (the mean FPKM value of three biological replicates) is shown on the y-axis. The photorespiratory cycle is a process in photosynthetic cells involving the chloroplasts, peroxisomes, mitochondria, and the cytosol. In chloroplasts, Rubisco catalyzes the oxygenation of RuBP, which generates one molecule of 3-PGA and one molecule of 2-PG. The 2-PG is first dephosphorylated to glycolate by PGLPase, after which it diffuses into the peroxisome. In the peroxisome, the O2-dependent glycolate is oxidized to glyoxylate by GOXase to produce H2O2, which is quickly detoxified by CATase. Glyoxylate is transaminated to glycine by the parallel action of GGTase or SGTase. Glycine then moves into the mitochondrion, wherein the GDCase multienzyme system and SHMTase convert two molecules of glycine to one molecule of serine, NH3, and CO2. After being transported from the mitochondrion to the peroxisome, serine is converted by SGTase to hydroxypyruvate, which is reduced to glycerate by HPRase. The glycerate returns to the chloroplast to be phosphorylated by GLYKase (glycerate 3-kinase), and the resulting 3-PGA is converted to RuBP in the Calvin–Benson cycle. * represents transcripts that were not DEGs among the four grazing treatments.
